a holo ACPL domain within [CurA pks] (cpd48687) in ModelSEED biochemistry

formula C14H26N3O8PR2S, charge 0; SMILES *[NH2+][C@@H](COP(=O)([O-])OCC(C)(C)[C@@H](O)C(=O)NCCC(=O)NCCS)C(*)=O

MetaCyc CurA-ACPL-Domain

Formed in:
- H+ + an acetyl-ACPL domain within [CurA pks] + a malonyl-ACPI domain within [CurA pks] <=> CO2 + an acetoacetyl-ACPI domain within [CurA pks] + a holo ACPL domain within [CurA pks] (rxn57701)
Consumed in:
- Acetyl-CoA + a holo ACPL domain within [CurA pks] <=> CoA (rxn58037)